Thiamine diphosphate biosynthesis in Natranaerobius thermophilus (strain ATCC BAA-1301 / DSM 18059 / JW/NM-WN-LF)

Class: Cofactor biosynthesis

Member: Probable tRNA sulfurtransferase, gene thiI (Nther_2351), UniProt B2A8M8, EC 2.8.1.4
  [ThiI sulfur-carrier protein]-S-sulfanyl-L-cysteine + a uridine in tRNA + 2 reduced [2Fe-2S]-[ferredoxin] + ATP + H(+) = [ThiI sulfur-carrier protein]-L-cysteine + a 4-thiouridine in tRNA + 2 oxidized [2Fe-2S]-[ferredoxin] + AMP + diphosphate [RHEA:24176]
  [ThiS sulfur-carrier protein]-C-terminal Gly-Gly-AMP + S-sulfanyl-L-cysteinyl-[cysteine desulfurase] + AH2 = [ThiS sulfur-carrier protein]-C-terminal-Gly-aminoethanethioate + L-cysteinyl-[cysteine desulfurase] + A + AMP + 2 H(+) [RHEA:43340]
  Location: Cytoplasm
  Function: Catalyzes the ATP-dependent transfer of a sulfur to tRNA to produce 4-thiouridine in position 8 of tRNAs, which functions as a near-UV photosensor. Also catalyzes the transfer of sulfur to the sulfur carrier protein ThiS, forming ThiS-thiocarboxylate. This is a step in the synthesis of thiazole, in the thiamine biosynthesis pathway. The sulfur is donated as persulfide by IscS.
  Evidence for the pathway: by sequence model

Sub-pathway: 4-methyl-5-(2-phosphoethyl)-thiazole from 5-(2-hydroxyethyl)-4-methylthiazole
Step 1 of 1: Hydroxyethylthiazole kinase, gene thiM (Nther_2483), UniProt B2A1A8, EC 2.7.1.50
  5-(2-hydroxyethyl)-4-methylthiazole + ATP = 4-methyl-5-(2-phosphooxyethyl)-thiazole + ADP + H(+) [RHEA:24212]
  Cofactors: Mg(2+)
  Function: Catalyzes the phosphorylation of the hydroxyl group of 4-methyl-5-beta-hydroxyethylthiazole (THZ).
  Evidence for the pathway: by sequence model
